CLC
Organism: Homo sapiens

Complexes listed under this subunit:
1. CLC x6 [PDB; PDB:6gkt, PDB:6glw, PDB:6glx]